U3 small nucleolar RNA-associated protein 7
KEGG ortholog K14768
Symbol: UTP7, WDR46

[Functional classification]
- KEGG Orthology (KO) > Brite Hierarchies > Protein families: genetic information processing > Ribosome biogenesis
- Ribosome biogenesis > Eukaryotic type > 90S particles > U3 small nucleolar RNA-associated proteins

[Genes in model organisms]
- Homo sapiens (human): WDR46
- Mus musculus (house mouse): Wdr46
- Drosophila melanogaster (fruit fly): CG2260
- Caenorhabditis elegans (nematode): wdr-46
- Saccharomyces cerevisiae (budding yeast): UTP7
- Arabidopsis thaliana (thale cress): AT3G10530
- Rattus norvegicus (rat): Wdr46
- Danio rerio (zebrafish): wdr46
- Schizosaccharomyces pombe (fission yeast): utp7
- Oryza sativa japonica (Japanese rice): 4325333

[References]
- Dragon F et al. A large nucleolar U3 ribonucleoprotein required for 18S ribosomal RNA biogenesis. Nature 417:967-70 (2002) doi:10.1038/nature00769
